Pathway: dimethylallyl diphosphate biosynthesis
Organism: Bacillus mycoides (strain KBAB4) (Bacillus weihenstephanensis)

Class: Isoprenoid biosynthesis

Sub-pathway: dimethylallyl diphosphate from (2E)-4-hydroxy-3-methylbutenyl diphosphate
Step 1 of 1: 4-hydroxy-3-methylbut-2-enyl diphosphate reductase, gene ispH (BcerKBAB4_4140), UniProt A9VHR7, EC 1.17.7.4
  isopentenyl diphosphate + 2 oxidized [2Fe-2S]-[ferredoxin] + H2O = (2E)-4-hydroxy-3-methylbut-2-enyl diphosphate + 2 reduced [2Fe-2S]-[ferredoxin] + 2 H(+) [RHEA:24488]
  dimethylallyl diphosphate + 2 oxidized [2Fe-2S]-[ferredoxin] + H2O = (2E)-4-hydroxy-3-methylbut-2-enyl diphosphate + 2 reduced [2Fe-2S]-[ferredoxin] + 2 H(+) [RHEA:24825]
  Cofactors: [4Fe-4S] cluster
  Evidence for the pathway: by sequence model
